Functional roles, each with the reactions it catalyses.

Uridine kinase (EC 2.7.1.48) [C1]
  rxn00365: ATP + Cytidine <=> ADP + CMP + H+
  rxn00368: UTP + Cytidine <=> UDP + CMP + H+
  rxn00369: GTP + Cytidine <=> GDP + CMP + H+
  rxn00709: ATP + Uridine <=> ADP + H+ + UMP
  rxn00712: UTP + Uridine <=> UDP + H+ + UMP
  rxn00713: GTP + Uridine <=> GDP + H+ + UMP
  rxn00715: ITP + Uridine <=> H+ + IDP + UMP
  rxn01128: dATP + Cytidine <=> CMP + H+ + dADP
  rxn01129: dATP + Uridine <=> H+ + UMP + dADP
  rxn01370: dGTP + Uridine <=> H+ + UMP + dGDP
  rxn01510: dGTP + Cytidine <=> CMP + H+ + dGDP
  rxn01515: TTP + Cytidine <=> CMP + H+ + dTDP
  rxn01516: Uridine + TTP <=> H+ + UMP + dTDP
  rxn01674: Uridine + dCTP <=> H+ + UMP + dCDP
  rxn01679: Uridine + dUTP <=> H+ + UMP + dUDP
  rxn01705: dCTP + Cytidine <=> CMP + H+ + dCDP
  rxn01706: dUTP + Cytidine <=> CMP + H+ + dUDP
Deoxycytidine triphosphate deaminase (EC 3.5.4.13)
  rxn00407: H2O + CTP + H+ => NH3 + UTP
  rxn01672: H2O + H+ + dCTP <=> NH3 + dUTP
Alanyl-tRNA synthetase (EC 6.1.1.7)
  rxn13782: (nothing) <=> Protein biosynthesis
Methionyl-tRNA synthetase (EC 6.1.1.10)
  rxn13782: (nothing) <=> Protein biosynthesis

The SEED subsystem above is uridine kinase cluster 1.
Class: Experimental Subsystems